Pathway figure: Hypothesized structural equation model with latent concepts and indicators
Paper: Modeling lifetime abuse and cardiovascular disease risk among women. Kelly A. Scott-Storey, et al. BMC Cardiovasc Disord. 2019;19:224. PMC6796408, F2
Automatic matches of the figure's words to Homo sapiens gene names (unchecked): LIPA, SHBG, CCHCR1, ANXA13, ARSA, DBP, GC, HSD17B4

Caption: Hypothesized structural equation model with latent concepts and indicators. Larger circles/ovals represent the latent concepts; squares/rectangles represent the indicators; ‘e’ represent the amount of assigned measurement error; ‘d’ represent the disturbance; the arrows represent the direction of the hypothesized pathways; the numerical values next to the arrows indicate the scaling of the pathway; CTQ = Childhood Trauma Questionnaire; ISA = Index of Spouse Abuse; ASA = adult sexual assault; CESD = Center for the Epidemiologic Studies of Depression scale at data collection times 1 through 5; BMI = body mass index; WC = waist circumference; SBP = systolic blood pressure; DBP = diastolic blood pressure; CVD Risk = Cardiovascular disease risk
